Kinase: PTK2B (protein tyrosine kinase 2 beta)
Organism: Homo sapiens
Source: PhosphoSitePlus kinase-substrate dataset
Notation: residue and position, then seven residues on each side, with modifiable residues in lower case

Substrates (10):
- CTTN (cortactin): Y470 AyATEAVyESAEAPG (in vivo and in vitro); Y486 yPAEDStyDEYENDL (in vivo and in vitro); Y421 rLPssPVyEDAAsFK (in vivo and in vitro)
- ID3 (inhibitor of DNA binding 3): Y48 LDDMNHCySRLRELV in HLH (in vivo and in vitro); S18 yEAVCCLsERsLAIA (in vivo); S5 ___MkALsPVRGCyE (in vivo and in vitro); Y11 LsPVRGCyEAVCCLs (in vivo and in vitro)
- LAT (linker for activation of T cells): Y171 SMESIDDyVNVPESG in LAT (in vivo)
- NOS3 (nitric oxide synthase 3): Y657 FGLGSRAyPHFCAFA in Flavodoxin_1 (in vivo)
- NPHP1 (nephrocystin 1): Y46 PNKRQHIyQRCIQLK (in vivo); Y349 GNQFRANyFLQPELM (in vivo)
- PTK2 (protein tyrosine kinase 2): Y407 IIDEEDtytMPSTRD (in vivo)
- PTK2B (protein tyrosine kinase 2 beta): Y402 CsIEsDIyAEIPDEt (in vivo)
- SNCA (synuclein alpha): Y125 VDPDNEAyEMPsEEG in Synuclein (in vivo)
- STIM1 (stromal interaction molecule 1): Y361 THEVEVQyYNIKKQN in SOAR (in vivo)
- TGFB1I1 (transforming growth factor beta 1 induced transcript 1): Y60 SGDKDHLystVCKPR in Paxillin (in vivo); Y60 SGDKDHLystVCKPR in Paxillin (in vivo, rat kinase)
